A human signalling or metabolic network element (an asterisk marks a variant)

[Definition]
CCL2 -> CCR2 -> GNB/G -> PI3K -> PIP3 -> AKT -> IKK -> NFKBIA -> NFKB

[Steps]
(1) CCL2 activates CCR2.
(2) CCR2 activates GNB/G (GNB1, GNB2, GNB3, GNB4, GNB5, GNG2, GNG3, GNG4, GNG5, GNG7, GNG8, GNG10, GNG11, GNG12, GNG13, GNGT1, GNGT2).
(3) GNB/G activates PI3K (PIK3CA, PIK3CB, PIK3CD).
(4) PI3K leads to PIP3 (Phosphatidylinositol-3, 4, 5-trisphosphate).
(5) PIP3 activates AKT (AKT1, AKT2, AKT3).
(6) AKT activates IKK (CHUK+IKBKB+IKBKG).
(7) IKK acts upstream of NFKBIA.
(8) NFKBIA acts upstream of NFKB (NFKB1+RELA).

[Metabolites]
  Phosphatidylinositol-3,4,5-trisphosphate (C05981)

[Genes]
  CCL2; C-C motif chemokine ligand 2 (GeneID 6347)
  CCR2; C-C motif chemokine receptor 2 (GeneID 729230)
  GNB1; G protein subunit beta 1 (GeneID 2782)
  GNB2; G protein subunit beta 2 (GeneID 2783)
  GNB3; G protein subunit beta 3 (GeneID 2784)
  GNB4; G protein subunit beta 4 (GeneID 59345)
  GNB5; G protein subunit beta 5 (GeneID 10681)
  GNG2; G protein subunit gamma 2 (GeneID 54331)
  GNG3; G protein subunit gamma 3 (GeneID 2785)
  GNG4; G protein subunit gamma 4 (GeneID 2786)
  GNG5; G protein subunit gamma 5 (GeneID 2787)
  GNG7; G protein subunit gamma 7 (GeneID 2788)
  GNG8; G protein subunit gamma 8 (GeneID 94235)
  GNG10; G protein subunit gamma 10 (GeneID 2790)
  GNG11; G protein subunit gamma 11 (GeneID 2791)
  GNG12; G protein subunit gamma 12 (GeneID 55970)
  GNG13; G protein subunit gamma 13 (GeneID 51764)
  GNGT1; G protein subunit gamma transducin 1 (GeneID 2792)
  GNGT2; G protein subunit gamma transducin 2 (GeneID 2793)
  PIK3CA; phosphatidylinositol-4,5-bisphosphate 3-kinase catalytic subunit alpha (GeneID 5290)
  PIK3CB; phosphatidylinositol-4,5-bisphosphate 3-kinase catalytic subunit beta (GeneID 5291)
  PIK3CD; phosphatidylinositol-4,5-bisphosphate 3-kinase catalytic subunit delta (GeneID 5293)
  AKT1; AKT serine/threonine kinase 1 (GeneID 207)
  AKT2; AKT serine/threonine kinase 2 (GeneID 208)
  AKT3; AKT serine/threonine kinase 3 (GeneID 10000)
  CHUK; conserved helix-loop-helix ubiquitous kinase (GeneID 1147)
  IKBKB; inhibitor of nuclear factor kappa B kinase subunit beta (GeneID 3551)
  IKBKG; inhibitor of nuclear factor kappa B kinase subunit gamma (GeneID 8517)
  NFKBIA; NFKB inhibitor alpha (GeneID 4792)
  NFKB1; nuclear factor kappa B subunit 1 (GeneID 4790)
  RELA; RELA proto-oncogene, NF-kB subunit (GeneID 5970)

This network is CCR2-GNB/G-PI3K-NFKB signaling pathway.
KEGG network element N00399, Homo sapiens
Type: Reference

[Network maps]
  Human cytomegalovirus (HCMV) (nt06167)

[Pathways]
  Chemokine signaling pathway (hsa04062)

[References]
  Bose S and Cho J. Role of chemokine CCL2 and its receptor CCR2 in neurodegenerative diseases. Arch Pharm Res 36:1039-50 (2013) PMID:23771498
